Relations of Homo sapiens STX3 in Comparative Toxicogenomics Database, through Pathway Commons
Pathway Commons computed the links between genes from records about chemicals. Many just mean that two genes share a chemical or a treatment in the cited papers.

STX3 has its expression controlled by NOG [PMID 27188386].
STX3 is affected by 14-Deoxy-11,12-didehydroandrographolide [PMID 22101062]; 2,2',4,4'-Tetrabromodiphenyl ether [PMID 19095052]; 2-palmitoylglycerol [PMID 37199045]; 5-aza-2'-deoxycytidine [PMID 23300844]; 8-Br-cAMP [PMID 22079614]; Arsenic [PMID 25304211, 32525701]; Copper [PMID 20971185, 24690739]; Enterolactone [PMID 19167446]; FR900359 [PMID 37730182]; N(alpha)-methyl-L-tryptophan [PMID 31054353]; N-methyl-4-phenylpyridinium [PMID 24810058]; N-nitrosodimethylamine [PMID 17547211]; Resveratrol [PMID 23557933]; Rosiglitazone [PMID 25572481]; Silver [PMID 26014281, 27131904]; Zinc deficiency [PMID 18593933]; acrolein [PMID 32845096]; acrylamide [PMID 28959563, 32763439]; all-trans-retinoic acid [PMID 16236135, 33167477]; azathioprine [PMID 22623647]; benzo[a]pyrene [PMID 19770486, 22228805, 22316170, 26238291]; bisphenol A [PMID 25181051, 27685785, 30816183, 30903817]; boron nitride [PMID 30644070]; cadmium dichloride [PMID 26472689]; carbamazepine [PMID 25979313].
STX3 is affected by cisplatin [PMID 23300844, 27594783]; copper(II) sulfate [PMID 19549813]; coumestrol [PMID 19167446]; crocidolite asbestos [PMID 18687144]; cyclosporin A [PMID 20106945, 25562108]; disulfiram [PMID 24690739]; diuron [PMID 35967413]; dorsomorphin [PMID 27188386]; ethyl methanesulfonate [PMID 23649840]; folic acid [PMID 21867686, 25629700]; formaldehyde [PMID 23649840]; iron dichloride [PMID 35984750]; leflunomide [PMID 28988120]; mercury dibromide [PMID 26272509, 27188386]; methyl methanesulfonate [PMID 23649840]; methylarsonous acid [PMID 23487506]; methylmercury chloride [PMID 28001369]; nickel dichloride [PMID 17547211]; niclosamide [PMID 36318118]; ozone [PMID 32845096, 35430440]; p-chloromercuribenzoic acid [PMID 26272509, 27188386]; paracetamol [PMID 22230336, 33387578]; phenylmercury acetate [PMID 26272509, 27188386]; potassium dichromate [PMID 11678601, 23718831]; progesterone [PMID 18037150].
STX3 is affected by quercetin [PMID 21632981]; rotenone [PMID 29955902]; selenomethylselenocysteine [PMID 18514395]; silicon dioxide [PMID 25351596]; thapsigargin [PMID 29453283]; troglitazone [PMID 19140230]; tungsten molecular entity [PMID 28666766]; tunicamycin [PMID 22378314, 29453283]; urethane [PMID 28818685]; valproic acid [PMID 23179753, 28001369].